SRF (serum response factor (c-fos serum response element-binding transcription factor))
Signalling relations curated in SPIKE. Organism: Homo sapiens.

- Member of: FOXO4-MYOCD-SRF (complex); TCF (complex)
- Upstream: mir-133 inhibits (-) SRF [Liu 2008, PMID 19015276]
- Upstream: SUMO ligases activates (+) SRF by sumoylation [Matsuzaki 2003, PMID 12788062]
- Interacts with: SIX5 (IP) [PMID 16713569]; MYOCD (Y2H) [PMID 17145710]; MYOG (Y2H) [PMID 8617811]; MCM10 [PMID 17823614]; RARG [PMID 11641790]; FOXO4 [PMID 16054032]; MRTFB (Y2H) [PMID 17145710]; CRIP2 (IP) [PMID 16713569]; MRTFA (Y2H) [PMID 17145710]; MYOD1 (Y2H) [PMID 8617811]